MNXR197385: reaction in the MetaNetX namespace

Reaction: 4-Bromophenol-2,3-epoxide = 4-Bromocatechol
Mass and charge balanced.
Compounds:
- 4-Bromophenol-2,3-epoxide (MNXM1370791; chebi:34390), C6H5BrO2, charge 0, SMILES OC1=CC=C(Br)C2OC12
- 4-Bromocatechol (MNXM5540; chebi:34388), C6H5BrO2, charge 0, SMILES OC1=C(O)C=C(Br)C=C1

The same reaction in each source database:
- KEGG R07076: 4-Bromophenol-2,3-epoxide <=> 4-Bromocatechol
- VMH HMR_7045: 4-Bromophenol-2,3-Epoxide => 4-Bromocatechol
